Candidate Homo sapiens genes, from OCR of the figure and alias matching: TRADD, TRAF2, FOS

Caption: S-nitrosylation in TNF-JNK-AP-1 signaling. Upon TNFα binding, TNFR1 activates JNK-AP-1 signaling through the association of TRADD, RIPK1 and TRAFs (especially TRAF2) to the cytoplasmic death domain of TNFR1. TRAF2 recruits ASK1 (when released from Trx) an upstream MAP3K that can activate both JNKs (via the activation of MKK4 and MKK7) and p38 MAPKs (via the activation of MKK3 and MKK6). The activation of JNKs leads to the activation of the transcription factor AP-1. S-nitrosylation can stimulate (disruption of ASK1-Trx interaction) or prevent (inhibition of ASK1 and JNKs kinase activities as well as AP-1 DNA-binding ability) JNK-AP-1 signaling.
Paper: S-nitrosylation in TNF superfamily signaling pathway: Implication in cancer. Stéphanie Plenchette, et al. Redox Biol. 2015 Dec;6:507-515. PMC4600855, Fig. 3
Pathway figure: S-nitrosylation in TNF-JNK-AP-1 signaling
